# DAXX-NR3C2 complex

Organism: Homo sapiens
Source: CORUM
Cell line: in vitro
Purification: two hybrid; luminiscence technology
Reference: PMID 14978255

DAXX dose-dependently represses mineralocorticoid receptor (NR3C2; MR)-mediated transcription from the MMTV-Luc reporter in hippocampal HN9.10 cells. On the other hand, DAXX was seen not to have any significant effect on MR in neuroblastoma SHY-5Y cells.

Subunits (2):
- NR3C2 (nuclear receptor subfamily 3 group C member 2): Mineralocorticoid receptor
- DAXX (death domain associated protein): Death domain-associated protein 6

Synonyms: DAXX-MR complex
Functions: nucleus; cellular response to hormone stimulus; negative regulation of DNA-templated transcription; response to mineralocorticoid
Drugs: Using luciferase reporter gene experiments in HN9.10 cells, it was shown that the non-FDA approved drug aldosterone increases the activity of the DAXX-NR3C2 complex (PMID: 14978255). However, DAXX is an inhibitor of NR3C2 transactivation activity.
